Uracil phosphoribosyltransferase (gene UPRT, UniProt Q32LA4, BMDBP01107)

Organism: Bos taurus
Type: enzyme
General function: Nucleotide transport and metabolism

Associated metabolites
Uracil